Relations between molecules in a Homo sapiens pathway from PathBank.
The pairs below are inferred automatically from reactions and complexes. Any citations are for those, not for the pair itself.

Each of ABCC8, ABCC9, KCNA5, KCND3, KCNE1, KCNE2, KCNH2, KCNIP2, KCNJ11, KCNJ2, KCNJ3, KCNJ4, KCNJ5, KCNJ8, KCNK1, KCNQ1 catalyses a step that precedes the step catalysed by ATP1A1, ATP1A2, ATP1A3, ATP1A4, ATP1B1, ATP1B2, ATP1B3, FXYD2 [PMID 2430951, 2477373, 2559024, 2838329, 8798450, 8918259 and 64 more]; HCN4.
Each of ALG10B, SNTA1, SNTB1, SNTB2 catalyses a step that precedes the step catalysed by ATP1A1, ATP1A2, ATP1A3, ATP1A4, ATP1B1, ATP1B2, ATP1B3, FXYD2, HCN4.
Each of ATP1A1, ATP1A2, ATP1A3, ATP1A4, ATP1B1, ATP1B2, ATP1B3, FXYD2 catalyses a step that precedes the step catalysed by ABCC8, ABCC9, KCNA5, KCND3, KCNE1, KCNE2, KCNH2, KCNIP2, KCNJ11, KCNJ2, KCNJ3, KCNJ4, KCNJ5, KCNJ8, KCNK1, KCNQ1 [PMID 2430951, 2477373, 2559024, 2838329, 8798450, 8918259 and 64 more]; ALG10B, SNTA1, SNTB1, SNTB2; DLG1, SCN5A, SCNN1A, SCNN1B, SCNN1D, SCNN1G [PMID 1309946, 1325650, 2430951, 2477373, 2559024, 2838329 and 51 more]; SLC8A1 [PMID 1374913, 2430951, 2477373, 2559024, 2838329, 8021246 and 12 more].
Each of CACNA1C, CACNA2D2, CACNB1, TRPV5 catalyses a step that precedes the step catalysed by RYR2; SLC8A1 [PMID 1309948, 1374913, 2457808, 2844759, 5961668, 6218823 and 54 more].
Each of CACNA1G, CACNA1H catalyses a step that precedes the step catalysed by RYR2, SLC8A1.
Each of DLG1, SCN5A, SCNN1A, SCNN1B, SCNN1D, SCNN1G catalyses a step that precedes the step catalysed by ATP1A1, ATP1A2, ATP1A3, ATP1A4, ATP1B1, ATP1B2, ATP1B3, FXYD2 [PMID 1309946, 1325650, 2430951, 2477373, 2559024, 2838329 and 51 more]; HCN4.
HCN4 catalyses a step that precedes the step catalysed by ABCC8, ALG10B, DLG1, KCNA5, KCND3, KCNE1, KCNE2, KCNH2, KCNIP2, KCNJ2, KCNJ3, KCNJ4, KCNJ5, KCNJ8, KCNK1, KCNQ1, SCN5A, SCNN1A, SCNN1B, SCNN1D, SCNN1G, SLC8A1, SNTA1, SNTB1, SNTB2; ABCC9, KCNJ11 [PMID 9023774, 9230439, 9452476, 9831708, 10025409, 10219239 and 55 more].
SLC8A1 catalyses a step that precedes the step catalysed by ATP1A1, ATP1A2, ATP1A3, ATP1A4, ATP1B1, ATP1B2, ATP1B3, FXYD2 [PMID 1374913, 2430951, 2477373, 2559024, 2838329, 8021246 and 12 more]; CACNA1C, CACNA2D2, CACNB1, TRPV5 [PMID 1309948, 1374913, 2457808, 2844759, 5961668, 6218823 and 54 more]; CACNA1G, CACNA1H, HCN4.
Each of ABCC8, ABCC9, KCNA5, KCND3, KCNE1, KCNE2, KCNH2, KCNIP2, KCNJ11, KCNJ2, KCNJ3, KCNJ4, KCNJ5, KCNJ8, KCNK1, KCNQ1 controls transport of the chemical potassium(1+) [PMID 9023774, 9230439, 9452476, 9831708, 10025409, 10219239 and 51 more].
Each of ALG10B, DLG1 controls transport of the chemical potassium(1+).
Each of ATP1A1, ATP1A2, ATP1A3, ATP1A4, ATP1B1, ATP1B2, ATP1B3 controls transport of the chemical sodium(1+) [PMID 2430951, 2477373, 2559024, 2838329, 8798450, 8918259 and 7 more]; potassium(1+) [PMID 2430951, 2477373, 2559024, 2838329, 8798450, 8833915 and 10 more].
Each of CACNA1C, CACNA2D2 controls transport of the chemical calcium(2+) [PMID 1309948, 2457808, 2844759, 5961668, 6218823, 7641683 and 63 more].
Each of CACNA1G, CACNA1H controls transport of the chemical calcium(2+).
Each of CACNB1, TRPV5 controls transport of the chemical calcium(2+) [PMID 1309948, 2457808, 2844759, 5961668, 6218823, 8107964 and 49 more].
FXYD2 controls transport of the chemical potassium(1+), sodium(1+) [PMID 2430951, 2477373, 2559024, 2838329, 8798450, 8918259 and 7 more].
HCN4 controls transport of the chemical sodium(1+); potassium(1+) [PMID 9023774, 9230439, 9452476, 9831708, 10025409, 10219239 and 51 more].
RYR2 controls transport of the chemical calcium(2+) [PMID 2298749, 2321095, 2536303, 7588753, 8809036, 9395096 and 10 more].
Each of SCN5A, SCNN1A, SCNN1B, SCNN1D, SCNN1G controls transport of the chemical sodium(1+) [PMID 1309946, 1325650, 7720699, 8626462, 8987816, 9037075 and 38 more].
SLC8A1 controls transport of the chemical calcium(2+), sodium(1+) [PMID 1374913, 8021246, 12406570, 20298697, 26421717].
Each of SNTA1, SNTB1, SNTB2 controls transport of the chemical sodium(1+).
Found in complexes with one another: ATP1A1, ATP1A2, ATP1A3, ATP1A4, ATP1B1, ATP1B2, ATP1B3, FXYD2 [PMID 14681455, 18075585, 19542013, 21228272, 25772291, 35803952 and 1 more].
Found in complexes with one another: ABCC8, ABCC9, KCNJ11, KCNJ8 [PMID 9182806, 9382894, 9488482, 9831708, 10194514, 14681455 and 6 more].
Found in complexes with one another: SCN5A, SNTA1, SNTB1, SNTB2 [PMID 14681455, 19899002, 29068540].
Found in complexes with one another: ALG10B, KCNE2, KCNH2 [PMID 10219239, 14681455].
Found in complexes with one another: CACNA1C, CACNA2D2, CACNB1.
Found in complexes with one another: CACNA1G, CACNA1H.
Found in complexes with one another: DLG1, KCNA5.
Found in complexes with one another: KCND3, KCNIP2.
Found in complexes with one another: KCNE1, KCNQ1 [PMID 12623297, 14681455, 20974964, 25037568].
Found in complexes with one another: KCNJ2, KCNJ4.
Found in complexes with one another: KCNJ3, KCNJ5 [PMID 9478984, 9765280, 14681455].
Found in complexes with one another: TPM1, TPM2.

Genes (45): ABCC8, ABCC9, ALG10B, ATP1A1, ATP1A2, ATP1A3, ATP1A4, ATP1B1, ATP1B2, ATP1B3, CACNA1C, CACNA1G, CACNA1H, CACNA2D2, CACNB1, DLG1, FXYD2, HCN4, KCNA5, KCND3, KCNE1, KCNE2, KCNH2, KCNIP2, KCNJ11, KCNJ2, KCNJ3, KCNJ4, KCNJ5, KCNJ8, KCNK1, KCNQ1, RYR2, SCN5A, SCNN1A, SCNN1B, SCNN1D, SCNN1G, SLC8A1, SNTA1, SNTB1, SNTB2, TPM1, TPM2, TRPV5
Small molecules (3): calcium(2+); potassium(1+); sodium(1+)

Pathway: Bisoprolol Action Pathway